Complex: Cntn1-Kcna1 complex
Organism: Rattus norvegicus
Source: CORUM 5.0

Subunits:
1. Cntn1
2. Kcna1